glutamine tyrosine copolymer
Azumapecten farreri, Comparative Toxicogenomics Database, MeSH C080178

Effects on cell and tissue processes:
- [sodium arsenate affects amino acid metabolic process] which results in decreased abundance of glutamine tyrosine copolymer, in Gills (PMID 36459772)
- [sodium arsenite affects amino acid metabolic process] which results in decreased abundance of glutamine tyrosine copolymer, in Gills (PMID 36459772)
